Reaction: H2O + Diphosphate <-> 2 Phosphate (SABIO-RK)

Anabaena sp.: inorganic diphosphatase (EC 3.6.1.1), ppa (P80562). Source: Comparative biochemical and functional studies of family I soluble inorganic pyrophosphatases from photosynthetic bacteria (PMID 17635582).
  - Diphosphate + H2O => Phosphate; cofactor Mg2+; pH 7.5, 22 °C; concentration(Mg2+) 0.004 M, kcat 850 s^-1, kcat/Km(Diphosphate) 2.83e+08 M^-1 s^-1, Km(Diphosphate) 3e-06 M
Arabidopsis thaliana: inorganic diphosphatase (EC 3.6.1.1), AVP1 (P31414). Source: AVP2, a sequence-divergent, K(+)-insensitive H(+)-translocating inorganic pyrophosphatase from Arabidopsis (PMID 10806252).
  - H2O + Diphosphate => Phosphate; cofactor Mg2+, K+; recombinant; pH 8, 37 °C; concentration(Mg2+) 0.0013 M, concentration(K+) 0.1 M, concentration(Diphosphate) 0 to 0.0003 M, Km(Diphosphate) 0.00011 M, Vmax 6.667e-06 to 1e-05 M s^-1 g^-1
  - H2O + Diphosphate => Phosphate; inhibited by Ca2+; cofactor Mg2+, K+; concentration(Enzyme) 1e-05 to 1.67e-05 M, concentration(Diphosphate) 0.0003 M, concentration(Ca2+) 0 to 1.75e-06 M, concentration(K+) 0.05 M, concentration(Mg2+) 0.0013 M, IC50(Ca2+) 1.7e-06 M
  - H2O + Diphosphate => Phosphate; inhibited by Aminomethylenediphosphonate; cofactor Mg2+, K+; concentration(Enzyme) 0.01 to 0.0167 mg/ml, IC50(Aminomethylenediphosphonate) 1.5e-06 M, concentration(Mg2+) 0.0013 M, concentration(Aminomethylenediphosphonate) 0 to 0.0001 M, concentration(Diphosphate) 0.0003 M, concentration(K+) 0.05 M
Arabidopsis thaliana: inorganic diphosphatase (EC 3.6.1.1), AVPL1 (Q56ZN6). Source: AVP2, a sequence-divergent, K(+)-insensitive H(+)-translocating inorganic pyrophosphatase from Arabidopsis (PMID 10806252).
  - Diphosphate + H2O => Phosphate; cofactor Mg2+; recombinant; pH 8, 37 °C; Km(Diphosphate) 9e-05 M, Vmax 6.667e-06 to 1.167e-05 M s^-1 g^-1, concentration(Mg2+) 0.0013 M, concentration(Diphosphate) 0 to 0.0003 M
  - H2O + Diphosphate => Phosphate; inhibited by Aminomethylenediphosphonate; cofactor Mg2+; concentration(Mg2+) 0.0013 M, IC50(Aminomethylenediphosphonate) 9e-07 M, concentration(Diphosphate) 0.0003 M, concentration(Enzyme) 0.01 to 0.0167 mg/ml, concentration(Aminomethylenediphosphonate) 0 to 0.0001 M
  - Diphosphate + H2O => Phosphate; inhibited by Ca2+; cofactor Mg2+; concentration(Ca2+) 0 to 1.75e-06 M, concentration(Mg2+) 0.0013 M, IC50(Ca2+) 5e-07 M, concentration(Diphosphate) 0.0003 M, concentration(Enzyme) 0.01 to 0.0167 mg/ml
Arabidopsis thaliana: inorganic diphosphatase (EC 3.6.1.1), TTM2 (Q9C664). Source: Triphosphate Tunnel Metalloenzyme Function in Senescence Highlights a Biological Diversification of This Protein Superfamily (PMID 28733390).
  - Diphosphate + H2O => Phosphate; cofactor Mg2+; recombinant; Km(Diphosphate) 1.7e-05 ± 3.2e-06 M, Vmax 0.0061 ± 0.00025 mol s^-1 g^-1, concentration(Diphosphate) 0 to 0.0006 M, concentration(Mg2+) 0.0025 M
Arabidopsis thaliana: inorganic diphosphatase (EC 3.6.1.1), TTM1 (Q9C9B9). Source: Triphosphate Tunnel Metalloenzyme Function in Senescence Highlights a Biological Diversification of This Protein Superfamily (PMID 28733390).
  - Diphosphate + H2O => Phosphate; cofactor Mg2+; recombinant; concentration(Mg2+) 0.0025 M, Km(Diphosphate) 1.67e-05 ± 5.2e-06 M, concentration(Diphosphate) 0 to 0.0006 M, Vmax 0.004733 ± 0.0003167 mol s^-1 g^-1
Bos taurus: adenylylsulfatase (EC 3.6.2.1). Source: Purification and properties of bovine liver lysosomal adenosine 5`-phosphosulphate sulphohydrolase. A non-specific enzyme with pyrophosphatase and phosphodiesterase activities (PMID 214136).
  - H2O + Diphosphate => Phosphate; tissue liver; rate law Michaelis-Menten; recombinant; pH 5.7, 37 °C; kcat 90 s^-1, concentration(unknown compound) 0.012 to 0.032 mg/ml, concentration(Diphosphate) 0 to 0.0025 M, Km(Diphosphate) 0.00014 M
Chlamydomonas reinhardtii: inorganic diphosphatase (EC 3.6.1.1), ppa1 (Q93Y52). Source: A novel subfamily of monomeric inorganic pyrophosphatases in photosynthetic eukaryotes (PMID 16313235).
  - H2O + Diphosphate => Phosphate; cofactor Mg2+; pH 7.5, 22 °C; kcat/Km(Diphosphate) 3e+07 M^-1 s^-1, concentration(Mg2+) 0.004 M, Km(Diphosphate) 1.05e-05 M, kcat 314.6 s^-1
Chlamydomonas reinhardtii: inorganic diphosphatase (EC 3.6.1.1), ppa2 (Q949J1). Source: A novel subfamily of monomeric inorganic pyrophosphatases in photosynthetic eukaryotes (PMID 16313235).
  - Diphosphate + H2O => Phosphate; cofactor Mg2+; pH 7.5, 22 °C; kcat 334.6 s^-1, concentration(Mg2+) 0.004 M, Km(Diphosphate) 6.52e-05 M, kcat/Km(Diphosphate) 5.1e+06 M^-1 s^-1
Clostridium perfringens: inorganic diphosphatase (EC 3.6.1.1), CPE2055 (Q8XIQ9). Source: Fast kinetics of nucleotide binding to Clostridium perfringens family II pyrophosphatase containing CBS and DRTGG domains (PMID 22348476).
  - H2O + Diphosphate => Phosphate; cofactor Co2+, Mg2+; recombinant; pH 7.2, 25 °C; concentration(Diphosphate) 0 to 0.0002 M, concentration(Mg2+) 0.02 M, Km(Diphosphate) 5e-05 ± 1e-05 M, concentration(Co2+) 0.0001 M, concentration(unknown compound) 0.0001 to 0.01 mg/ml
  - H2O + Diphosphate => Phosphate; inhibited by AMP; cofactor Mg2+, Co2+; Kd(AMP) 1.4e-06 ± 4e-07 M, concentration(Diphosphate) 0.0002 M, concentration(Enzyme) 0.0001 to 0.01 mg/ml, concentration(AMP) 0 to 0.0001 M, concentration(Co2+) 0.0001 M, concentration(Mg2+) 0.02 M
  - Diphosphate + H2O => Phosphate; inhibited by ADP; cofactor Mg2+, Co2+; concentration(Diphosphate) 0.0002 M, concentration(Co2+) 0.0001 M, concentration(Enzyme) 0.0001 to 0.01 mg/ml, concentration(ADP) 0 to 0.0001 M, Kd(ADP) 3.6e-06 ± 1.3e-06 M, concentration(Mg2+) 0.02 M
  - H2O + Diphosphate => Phosphate; inhibited by ATP; cofactor Co2+, Mg2+; concentration(Diphosphate) 0.0002 M, concentration(Enzyme) 0.0001 to 0.01 mg/ml, concentration(ATP) 0 to 0.0001 M, concentration(Mg2+) 0.02 M, concentration(Co2+) 0.0001 M, Kd(ATP) 2.4e-05 ± 9e-06 M
  - Diphosphate + H2O => Phosphate; inhibited by P1,P4-Bis(5'-adenosyl) tetraphosphate; cofactor Mg2+, Co2+; concentration(Mg2+) 0.02 M, concentration(Co2+) 0.0001 M, concentration(Diphosphate) 0.0002 M, concentration(P1,P4-Bis(5'-adenosyl) tetraphosphate) 0 to 1e-05 M, Kd(P1,P4-Bis(5'-adenosyl) tetraphosphate) 1.8e-07 ± 5e-08 M, concentration(Enzyme) 0.0001 to 0.01 mg/ml
Cyanidium caldarium: inorganic diphosphatase (EC 3.6.1.1), vpp II (Q4A482). Source: A novel subfamily of monomeric inorganic pyrophosphatases in photosynthetic eukaryotes (PMID 16313235).
  - H2O + Diphosphate => Phosphate; cofactor Mg2+; pH 7.5, 22 °C; concentration(Mg2+) 0.004 M, Km(Diphosphate) 1.05e-05 M, kcat 184.5 s^-1, kcat/Km(Diphosphate) 1.76e+07 M^-1 s^-1
Cyanophora paradoxa: inorganic diphosphatase (EC 3.6.1.1), P80887. Source: A novel subfamily of monomeric inorganic pyrophosphatases in photosynthetic eukaryotes (PMID 16313235).
  - H2O + Diphosphate => Phosphate; cofactor Mg2+; pH 7.5, 22 °C; concentration(Mg2+) 0.004 M, kcat 208.5 s^-1, Km(Diphosphate) 3.24e-05 M, kcat/Km(Diphosphate) 6.4e+06 M^-1 s^-1
Escherichia coli: Phosphoric monoester hydrolases (EC 3.1.3), cca (P06961). Source: The HD domain of the Escherichia coli tRNA nucleotidyltransferase has 2',3'-cyclic phosphodiesterase, 2'-nucleotidase, and phosphatase activities (PMID 15210699).
  - H2O + Diphosphate => Phosphate; activated by Ni2+; rate law Michaelis-Menten; recombinant; pH 7.5, 37 °C; kcat/Km(Diphosphate) 2.51e+04 M^-1 s^-1, concentration(Ni2+) 0.0006 M, Kd(Ni2+) 1.06e-06 ± 1e-07 M, concentration(Diphosphate) 0.0001 to 0.01 M, kcat 2.51 ± 0.05 s^-1, Vmax 5.017e-05 ± 1e-06 mol s^-1 g^-1, Km(Diphosphate) 0.0001 ± 4e-06 M
Euglena gracilis: inorganic diphosphatase (EC 3.6.1.1), P81987. Source: A novel subfamily of monomeric inorganic pyrophosphatases in photosynthetic eukaryotes (PMID 16313235).
  - Diphosphate + H2O => Phosphate; cofactor Mg2+; pH 7.5, 22 °C; kcat 280 s^-1, Km(Diphosphate) 3.24e-05 M, kcat/Km(Diphosphate) 8.6e+06 M^-1 s^-1, concentration(Mg2+) 0.004 M
Glycine max: acid phosphatase (EC 3.1.3.2), PAP (Q09131). Source: Binuclear metal centers in plant purple acid phosphatases: Fe-Mn in sweet potato and Fe-Zn in soybean (PMID 10510276).
  - H2O + Diphosphate => Phosphate; tissue seed; cofactor Fe3+, Zn2+; 25 °C; kcat 120 ± 5 s^-1, Km(Diphosphate) 9e-06 ± 1e-06 M, kcat/Km(Diphosphate) 1.33e+07 M^-1 s^-1
Homo sapiens: alkaline phosphatase (EC 3.1.3.1). Source: Partial purification and some properties of human liver alkaline phosphatase (PMID 945751).
  - H2O + Diphosphate => Phosphate; tissue liver; pH 10, 37 °C; specific enz. activity 9.167e-05 mol s^-1 g^-1, Km(Diphosphate) 0.00098 M
  - H2O + Diphosphate => Phosphate; tissue liver; pH 8.5, 37 °C; Km(Diphosphate) 1.76e-05 M, specific enz. activity 8.5e-05 mol s^-1 g^-1
Homo sapiens: alkaline phosphatase (EC 3.1.3.1), ALPI (P09923). Source: Partial purification of human intestinal alkaline phosphatase with affinity chromotography. Some properties and interaction of concanavalin A with alkaline phosphatase (PMID 823966).
  - H2O + Diphosphate => Phosphate; tissue intestine; pH 8.5, 37 °C; Km(Diphosphate) 4.15e-05 M, Vmax 1.65e-05 mol s^-1 g^-1
  - H2O + Diphosphate => Phosphate; tissue intestine; pH 10, 37 °C; Vmax 8.333e-06 mol s^-1 g^-1, Km(Diphosphate) 0.00081 M
Ipomoea batatas: acid phosphatase (EC 3.1.3.2), PAP1 (Q9SE00). Source: Binuclear metal centers in plant purple acid phosphatases: Fe-Mn in sweet potato and Fe-Zn in soybean (PMID 10510276).
  - H2O + Diphosphate => Phosphate; tissue tuber; cofactor Mn2+, Fe3+; 25 °C; kcat/Km(Diphosphate) 8.6e+06 M^-1 s^-1, Km(Diphosphate) 7.5e-05 ± 5e-06 M, kcat 1070 ± 2 s^-1
Methanothrix thermoacetophila: inorganic diphosphatase (EC 3.6.1.1), ppaC (A0B5R0). Source: Acetate activation in Methanosaeta thermophila: characterization of the key enzymes pyrophosphatase and acetyl-CoA synthetase (PMID 22927778).
  - Diphosphate + H2O => Phosphate; cofactor Mg2+; concentration(Mg2+) 0.005 M, concentration(Enzyme) 0.00125 mg/ml, concentration(Diphosphate) 0.001 M, Vmax 0.002617 ± 0.00055 katal g^-1
  - H2O + Diphosphate => Phosphate; cofactor Mn2+; recombinant; pH 8, 55 °C; concentration(Diphosphate) 0.001 M, concentration(Mn2+) 0.001 M, Km(Diphosphate) 0.00027 ± 5e-05 M, concentration(unknown compound) 0.00125 mg/ml, Vmax 0.0121 ± 0.0006667 katal g^-1
Musa acuminata: acid phosphatase (EC 3.1.3.2). Source: Purification and characterization of banana fruit acid phosphatase (PMID 11800388).
  - Diphosphate + H2O => Phosphate; tissue fruit; rate law Michaelis-Menten; pH 5.8, 45 °C; Vmax 0.00405 katal g^-1, Km(Diphosphate) 0.00103 M, Vmax/Km(Diphosphate) 3.933 katal M^-1 g^-1, specific enz. activity 8.333e-08 to 3.333e-07 katal l^-1
Ochromonas danica: inorganic diphosphatase (EC 3.6.1.1), P81988. Source: A novel subfamily of monomeric inorganic pyrophosphatases in photosynthetic eukaryotes (PMID 16313235).
  - Diphosphate + H2O => Phosphate; cofactor Mg2+; pH 7.5, 22 °C; kcat 204.5 s^-1, kcat/Km(Diphosphate) 7.1e+06 M^-1 s^-1, concentration(Mg2+) 0.004 M, Km(Diphosphate) 2.92e-05 M
Phaseolus vulgaris: acid phosphatase (EC 3.1.3.2), P80366. Source: Binuclear metal centers in plant purple acid phosphatases: Fe-Mn in sweet potato and Fe-Zn in soybean (PMID 10510276).
  - Diphosphate + H2O => Phosphate; cofactor Zn2+, Fe3+; kcat/Km(Pyrophosphate) 5e+05 M^-1 s^-1
Pseudanabaena sp.: inorganic diphosphatase (EC 3.6.1.1), ppa (P58733). Source: Comparative biochemical and functional studies of family I soluble inorganic pyrophosphatases from photosynthetic bacteria (PMID 17635582).
  - Diphosphate + H2O => Phosphate; cofactor Mg2+; pH 7.5, 22 °C; kcat/Km(Diphosphate) 2.93e+08 M^-1 s^-1, concentration(Mg2+) 0.004 M, Km(Diphosphate) 2.9e-06 M, kcat 850 s^-1
Rattus norvegicus: In phosphorous-containing anhydrides (EC 3.6.1). Source: Lysosomal acid pyrophosphatase and acid phosphatase (PMID 5661608).
  - Diphosphate + H2O => Phosphate; tissue liver; pH 5.2, 37 °C; Km(Diphosphate) 7e-05 M
Rattus norvegicus: inorganic diphosphatase (EC 3.6.1.1). Source: Distribution and properties of alkaline pyrophosphatases of rat liver (PMID 5416893).
  - Diphosphate + H2O => Phosphate; tissue liver; rate law Michaelis-Menten; pH 7.5, 37 °C; concentration(Diphosphate) 0 to 0.0011 M, concentration(unknown compound) 4.333e-05 katal l^-1, Km(Diphosphate) 7e-05 M
  - Diphosphate + H2O => Phosphate; tissue liver; rate law Michaelis-Menten; pH 7.5, 37 °C; concentration(unknown compound) 2.083e-05 katal l^-1, concentration(Diphosphate) 0 to 0.0011 M, Km(Diphosphate) 5.6e-05 M
  - Diphosphate + H2O => Phosphate; tissue liver; rate law Michaelis-Menten; pH 7.5, 37 °C; Km(Diphosphate) 8.6e-05 M, concentration(Diphosphate) 0 to 0.0011 M, concentration(unknown compound) 6e-06 katal l^-1
  - H2O + Diphosphate => Phosphate; tissue liver; inhibited by Urea; concentration(Diphosphate) 0.0011 M, IC50(Urea) 2 M
  - Diphosphate + H2O => Phosphate; tissue liver; inhibited by Urea; concentration(Diphosphate) 0.0011 M, IC50(Urea) 1.2 M
Rattus norvegicus: inorganic diphosphatase (EC 3.6.1.1). Source: Purification and properties of inorganic pyrophosphatase of rat liver and hepatoma 3924A (PMID 6125258).
  - Diphosphate + H2O => Phosphate; tissue liver; activated by Mg2+; rate law Michaelis-Menten; pH 7.2, 25 °C; concentration(Diphosphate) 2.5e-06 to 2.5e-05 M, Activation constant(Mg2+) 0.0003 M, Km(Diphosphate) 5e-06 M, concentration(Mg2+) 0.004 M
  - H2O + Diphosphate => Phosphate; tissue Morris hepatoma 3924A cell; activated by Mg2+; rate law Michaelis-Menten; pH 7.2, 25 °C; concentration(Mg2+) 0.004 M, concentration(Diphosphate) 2.5e-06 to 2.5e-05 M, Km(Diphosphate) 5e-06 M, Activation constant(Mg2+) 0.0003 M
  - H2O + Diphosphate => Phosphate; tissue Morris hepatoma 3924A cell; activated by Mg2+; inhibited by Ca2+; IC50(Ca2+) 6e-05 M, concentration(Diphosphate) 0.0002 M, concentration(Mg2+) 0.004 M
  - Diphosphate + H2O => Phosphate; tissue Morris hepatoma 3924A cell; activated by Mg2+; inhibited by Mn2+; concentration(Mg2+) 0.004 M, concentration(Diphosphate) 0.0002 M, IC50(Mn2+) 7e-05 M
  - H2O + Diphosphate => Phosphate; tissue Morris hepatoma 3924A cell; activated by Mg2+; inhibited by Zn2+; concentration(Diphosphate) 0.0002 M, IC50(Zn2+) 0.0038 M, concentration(Mg2+) 0.004 M
  - Diphosphate + H2O => Phosphate; tissue Morris hepatoma 3924A cell; activated by Mg2+; inhibited by F-; concentration(Diphosphate) 0.0002 M, concentration(Mg2+) 0.004 M, IC50(F-) 7e-05 M
  - H2O + Diphosphate => Phosphate; tissue Morris hepatoma 3924A cell; activated by Mg2+; inhibited by Hg2+; IC50(Hg2+) 0.0004 M, concentration(Mg2+) 0.004 M, concentration(Diphosphate) 0.0002 M
  - H2O + Diphosphate => Phosphate; tissue Morris hepatoma 3924A cell; activated by Mg2+; inhibited by Hg2+; concentration(Diphosphate) 0.0002 M, concentration(Mg2+) 0.004 M, IC50(Hg2+) 2e-08 M
  - Diphosphate + H2O => Phosphate; tissue Morris hepatoma 3924A cell; activated by Mg2+; inhibited by Hg2+; concentration(Diphosphate) 0.0002 M, IC50(Hg2+) 1e-07 M, concentration(Mg2+) 0.004 M
  - H2O + Diphosphate => Phosphate; tissue Morris hepatoma 3924A cell; activated by Mg2+; inhibited by Iodoacetamide; IC50(Iodoacetamide) 0.08 M, concentration(Diphosphate) 0.0002 M, concentration(Mg2+) 0.004 M
  - H2O + Diphosphate => Phosphate; tissue Morris hepatoma 3924A cell; activated by Mg2+; inhibited by Iodoacetic acid; IC50(Iodoacetic acid) 0.015 M, concentration(Diphosphate) 0.0002 M, concentration(Mg2+) 0.004 M
  - H2O + Diphosphate => Phosphate; tissue Morris hepatoma 3924A cell; activated by Mg2+; inhibited by Bromoacetate; concentration(Diphosphate) 0.0002 M, concentration(Mg2+) 0.004 M, IC50(Bromoacetate) 0.015 M
  - H2O + Diphosphate => Phosphate; tissue Morris hepatoma 3924A cell; activated by Mg2+; inhibited by p-Chloromercuribenzenesulfonate; concentration(Mg2+) 0.004 M, IC50(4-Chloromercuriphenylsulfonate) 1e-07 M, concentration(Diphosphate) 0.0002 M
  - H2O + Diphosphate => Phosphate; tissue Morris hepatoma 3924A cell; activated by Mg2+; inhibited by p-Chloromercuribenzoate; IC50(p-Chloromercuribenzoate) 5e-07 M, concentration(Diphosphate) 0.0002 M, concentration(Mg2+) 0.004 M
  - H2O + Diphosphate => Phosphate; tissue liver; activated by Mg2+; inhibited by Ca2+; concentration(Diphosphate) 0.0002 M, IC50(Ca2+) 6e-05 M, concentration(Mg2+) 0.004 M
  - Diphosphate + H2O => Phosphate; tissue liver; activated by Mg2+; inhibited by Mn2+; IC50(Mn2+) 7e-05 M, concentration(Diphosphate) 0.0002 M, concentration(Mg2+) 0.004 M
  - H2O + Diphosphate => Phosphate; tissue liver; activated by Mg2+; inhibited by Zn2+; IC50(Zn2+) 0.0038 M, concentration(Diphosphate) 0.0002 M, concentration(Mg2+) 0.004 M
  - H2O + Diphosphate => Phosphate; tissue liver; activated by Mg2+; inhibited by F-; concentration(Mg2+) 0.004 M, IC50(F-) 7e-05 M, concentration(Diphosphate) 0.0002 M
  - Diphosphate + H2O => Phosphate; tissue liver; activated by Mg2+; inhibited by Hg2+; concentration(Mg2+) 0.004 M, concentration(Diphosphate) 0.0002 M, IC50(Hg2+) 0.0004 M
  - H2O + Diphosphate => Phosphate; tissue liver; activated by Mg2+; inhibited by Hg2+; concentration(Diphosphate) 0.0002 M, IC50(Hg2+) 2e-08 M, concentration(Mg2+) 0.004 M
  - Diphosphate + H2O => Phosphate; tissue liver; activated by Mg2+; inhibited by Hg2+; IC50(Hg2+) 1e-07 M, concentration(Mg2+) 0.004 M, concentration(Diphosphate) 0.0002 M
  - Diphosphate + H2O => Phosphate; tissue liver; activated by Mg2+; inhibited by Iodoacetamide; concentration(Diphosphate) 0.0002 M, IC50(Iodoacetamide) 0.08 M, concentration(Mg2+) 0.004 M
  - Diphosphate + H2O => Phosphate; tissue liver; activated by Mg2+; inhibited by Iodoacetic acid; IC50(Iodoacetic acid) 0.015 M, concentration(Mg2+) 0.004 M, concentration(Diphosphate) 0.0002 M
  - Diphosphate + H2O => Phosphate; tissue liver; activated by Mg2+; inhibited by Bromoacetate; concentration(Mg2+) 0.004 M, IC50(Bromoacetate) 0.015 M, concentration(Diphosphate) 0.0002 M
  - H2O + Diphosphate => Phosphate; tissue liver; activated by Mg2+; inhibited by p-Chloromercuribenzenesulfonate; concentration(Mg2+) 0.004 M, concentration(Diphosphate) 0.0002 M, IC50(4-Chloromercuriphenylsulfonate) 1e-07 M
  - H2O + Diphosphate => Phosphate; tissue liver; activated by Mg2+; inhibited by p-Chloromercuribenzoate; IC50(p-Chloromercuribenzoate) 5e-07 M, concentration(Mg2+) 0.004 M, concentration(Diphosphate) 0.0002 M
Rhodopseudomonas palustris: inorganic diphosphatase (EC 3.6.1.1). Source: Comparative biochemical and functional studies of family I soluble inorganic pyrophosphatases from photosynthetic bacteria (PMID 17635582).
  - Diphosphate + H2O => Phosphate; cofactor Mg2+; pH 7.5, 22 °C; Km(Diphosphate) 3.01e-05 M, kcat 800 s^-1, concentration(Mg2+) 0.004 M, kcat/Km(Diphosphate) 2.7e+07 M^-1 s^-1
Rhodopseudomonas viridis: inorganic diphosphatase (EC 3.6.1.1), ppa (P82992). Source: Comparative biochemical and functional studies of family I soluble inorganic pyrophosphatases from photosynthetic bacteria (PMID 17635582).
  - H2O + Diphosphate => Phosphate; cofactor Mg2+; pH 7.5, 22 °C; Km(Diphosphate) 2.74e-05 M, kcat 750 s^-1, kcat/Km(Diphosphate) 2.7e+07 M^-1 s^-1, concentration(Mg2+) 0.004 M
Rhodospirillum rubrum: inorganic diphosphatase (EC 3.6.1.1), ppa (Q9RGQ1). Source: Comparative biochemical and functional studies of family I soluble inorganic pyrophosphatases from photosynthetic bacteria (PMID 17635582).
  - H2O + Diphosphate => Phosphate; cofactor Mg2+; pH 7.5, 22 °C; concentration(Mg2+) 0.004 M, kcat/Km(Diphosphate) 2.7e+07 M^-1 s^-1, kcat 750 s^-1, Km(Diphosphate) 2.52e-05 M
Solanum lycopersicum: acid phosphatase (EC 3.1.3.2), P83379. Source: Purification and characterization of two secreted purple acid phosphatase isozymes from phosphate-starved tomato (Lycopersicon esculentum) cell cultures (PMID 12473124).
  - H2O + Diphosphate => Phosphate; rate law Michaelis-Menten; pH 5.3, 40 °C; Km(Diphosphate) 0.0046 M, Vmax 0.01147 katal g^-1, concentration(Diphosphate) 0 to 0.005 M, Vmax/Km(Diphosphate) 2.5 katal M^-1 g^-1, specific enz. activity 4.167e-07 to 4.167e-06 katal l^-1
Sorghum bicolor: inorganic diphosphatase (EC 3.6.1.1). Source: Properties and regulation of Mg2+-dependent chloroplast inorganic pyrophosphatase from Sorghum vulgare leaves (PMID 2829731).
  - H2O + Diphosphate => Phosphate; tissue leaf; cofactor Mg2+; rate law Michaelis-Menten; pH 8, 23 °C; Km(Diphosphate) 3.5e-05 M, concentration(Mg2+) 0.01 M, concentration(Diphosphate) 5e-07 to 5e-05 M
  - Diphosphate + H2O => Phosphate; tissue leaf; inhibited by Malate; cofactor Mg2+; rate law Allosteric inhibition; pH 8, 23 °C; concentration(Mg2+) 0.01 M, concentration(Malate) 0 to 0.005 M, Hill coefficient(Malate) 1.31
Spinacia oleracea: inorganic diphosphatase (EC 3.6.1.1).
  - Diphosphate + H2O => Phosphate; pH 7.5, 22 °C; kcat/Km(Diphosphate) 3.5e+06 M^-1 s^-1, kcat 102.5 s^-1, concentration(Mg2+) 0.004 M, Km(Diphosphate) 2.94e-05 M
Streptococcus gordonii: inorganic diphosphatase (EC 3.6.1.1). Source: Rates of elementary catalytic steps for different metal forms of the family II pyrophosphatase from Streptococcus gordonii (PMID 14744152).
  - H2O + Diphosphate => Phosphate; inhibited by F-; rate law Uncompetitive inhibition; recombinant; pH 7.2, 25 °C; Ki(F-) 6.2e-06 ± 3e-07 M, concentration(Diphosphate) 5e-06 to 5e-05 M, concentration(F-) 0 to 2e-05 M, kcat 330 ± 10 s^-1, kcat/Km(Diphosphate) 4.3e+07 ± 4e+06 M^-1 s^-1
  - H2O + Diphosphate => Phosphate; activated by Ca2+; recombinant; pH 7.2, 25 °C; concentration(Ca2+) 1e-08 to 0.001 M, rate const. 208 ± 5 s^-1, Kd(unknown compound) 0.00012 M, concentration(unknown compound) 2.6e-05 M, rate const. 208 ± 5 s^-1, concentration(Diphosphate) 5e-05 M, Km(Ca2+) 5.4e-06 ± 8e-07 M
  - H2O + Diphosphate => Phosphate; activated by Mn2+; recombinant; pH 7.2, 25 °C; Kd(unknown compound) 0.00012 M, concentration(Diphosphate) 5e-05 M, Km(Mn2+) 2e-10 ± 6e-11 M, rate const. 270 s^-1, concentration(unknown compound) 2.6e-05 M, rate const. 900 s^-1
  - Diphosphate + H2O => Phosphate; activated by Mg2+; recombinant; pH 7.2, 25 °C; concentration(Diphosphate) 5e-05 M, concentration(Mg2+) 1e-08 to 0.001 M, rate const. 210 ± 10 s^-1, rate const. 210 ± 10 s^-1, concentration(unknown compound) 2.6e-05 M, Kd(unknown compound) 0.00012 M, Km(Mg2+) 2.3e-05 ± 3e-06 M
  - H2O + Diphosphate => Phosphate; activated by Co2+; recombinant; pH 7.2, 25 °C; Kd(unknown compound) 0.00012 M, concentration(unknown compound) 2.6e-05 M, concentration(Co2+) 0 to 0.001 M, Km(Co2+) 6.7e-10 ± 4e-11 M, rate const. 0.01 s^-1, rate const. 94 ± 1 s^-1, concentration(Diphosphate) 5e-05 M
  - Phosphate => H2O + Diphosphate; activated by Mg2+; recombinant; pH 7.2, 25 °C; unknown 0.055 ± 0.004, Kd(Phosphate) 0.028 ± 0.009 M, concentration(Phosphate) 0.002 to 0.05 M, Kd(Phosphate) 0.013 ± 0.003 M, concentration(unknown compound) 4.2e-06 M, concentration(Mg2+) 0.005 M, kcat 34 ± 5 s^-1
  - Phosphate => H2O + Diphosphate; activated by Mn2+; recombinant; pH 7.2, 25 °C; Kd(Phosphate) 0.03 ± 0.01 M, concentration(Mn2+) 1e-05 M, concentration(Phosphate) 0.002 to 0.05 M, Kd(Phosphate) 0.032 ± 0.012 M, concentration(unknown compound) 4.2e-06 M, unknown 0.019 ± 0.008, kcat 124 ± 30 s^-1
  - Phosphate => H2O + Diphosphate; activated by Co2+; recombinant; pH 7.2, 25 °C; unknown 0.117 ± 0.007, Kd(Phosphate) 0.026 ± 0.003 M, kcat 168 ± 15 s^-1, concentration(Phosphate) 0.002 to 0.05 M, concentration(Co2+) 1e-05 M, concentration(unknown compound) 4.2e-06 M, Kd(Phosphate) 0.036 ± 0.006 M
  - Diphosphate + H2O => Phosphate; inhibited by F-; rate law Uncompetitive inhibition; recombinant; pH 7.2, 25 °C; concentration(Diphosphate) 5e-06 to 5e-05 M, concentration(F-) 0 to 2e-05 M, kcat/Km(Diphosphate) 7.3e+07 ± 5e+06 M^-1 s^-1, Ki(F-) 0.03 M, kcat 830 ± 20 s^-1
  - Phosphate => Diphosphate + H2O; recombinant; pH 7.2, 25 °C; kcat 29 ± 5 s^-1, concentration(unknown compound) 4.2e-06 M, Kd(Phosphate) 0.013 ± 0.003 M, Kd(Phosphate) 0.028 ± 0.009 M, concentration(Phosphate) 0.002 to 0.05 M
  - Phosphate => Diphosphate + H2O; recombinant; pH 7.2, 25 °C; kcat 140 ± 20 s^-1, Kd(Phosphate) 0.026 ± 0.003 M, concentration(unknown compound) 4.2e-06 M, Kd(Phosphate) 0.036 ± 0.006 M, concentration(Phosphate) 0.002 to 0.05 M
  - Phosphate => Diphosphate + H2O; recombinant; pH 7.2, 25 °C; Kd(Phosphate) 0.032 ± 0.012 M, concentration(unknown compound) 4.2e-06 M, concentration(Phosphate) 0.002 to 0.05 M, kcat 118 ± 14 s^-1, Kd(Phosphate) 0.03 ± 0.01 M
  - H2O + Diphosphate => Phosphate; inhibited by F-; rate law Uncompetitive inhibition; recombinant; pH 7.2, 25 °C; Ki(F-) 0.0082 ± 0.0006 M, kcat 3550 ± 70 s^-1, concentration(F-) 0 to 2e-05 M, kcat/Km(Diphosphate) 8.9e+07 ± 5e+06 M^-1 s^-1, concentration(Diphosphate) 5e-06 to 5e-05 M
Synechocystis sp.: inorganic diphosphatase (EC 3.6.1.1), ppa (P80507). Source: Comparative biochemical and functional studies of family I soluble inorganic pyrophosphatases from photosynthetic bacteria (PMID 17635582).
  - H2O + Diphosphate => Phosphate; cofactor Mg2+; pH 7.5, 22 °C; concentration(Mg2+) 0.004 M, Km(Diphosphate) 2.8e-06 M, kcat 916 s^-1, kcat/Km(Diphosphate) 3.27e+08 M^-1 s^-1
  - H2O + Diphosphate => Phosphate; cofactor Mg2+; recombinant; pH 7.5, 22 °C; Km(Diphosphate) 3.1e-06 M, kcat 916 s^-1, concentration(Mg2+) 0.004 M, kcat/Km(Diphosphate) 2.58e+08 M^-1 s^-1
Thermoplasma acidophilum: phosphoglycolate phosphatase (EC 3.1.3.18), Ta0175 (Q9HLQ2). Source: Structure- and function-based characterization of a new phosphoglycolate phosphatase from Thermoplasma acidophilum (PMID 14555659).
  - H2O + Diphosphate => Phosphate; cofactor Mg2+; rate law Hill Cooperativity; recombinant; 70 °C; concentration(Diphosphate) 5e-05 to 0.0005 M, S_half(Diphosphate) 0.00017 ± 2e-05 M, concentration(Mg2+) 0.005 M, concentration(unknown compound) 0.0001875 to 0.00125 mg/ml, kcat 4.8 ± 0.3 s^-1, Hill coefficient(Diphosphate) 1.7 ± 0.2, kcat/S_half(Diphosphate) 3e+04 M^-1 s^-1